Regulon: FabR regulon
Species: Shewanella sp W3-18-1
Database: RegPrecise 3
Biological process: Fatty acid biosynthesis
Effector: Unsaturated acyl-ACP; Unsaturated acyl-CoA
Regulator family: TetR
Regulator locus tag: Sputw3181_3678
Regulog: FabR - Shewanellaceae
Regulator type: Transcription factor
Regulation mode: repressor
Size: 8 genes in 7 operons
Method: comparative genomics reconstruction; positions are relative to the first gene's start codon

Regulated operons:
- hylII. Site: AGCTTACAAGTGTACGCT at -85 (score 6.3). Genes: hylII (Sputw3181_2088): COG1272: Predicted membrane protein hemolysin III homolog.
- OLE1. Site: AGCTTACAGATGTACGCT at -43 (score 6.2). Genes: OLE1 (Sputw3181_3679): Fatty acid desaturase (EC 1.14.19.1).
- lcfE. Site: GCGGTACACTTGTAAGCT at -35 (score 4.8). Genes: lcfE (Sputw3181_4017): Long-chain-fatty-acid--CoA ligase (EC 6.2.1.3).
- fadL. Site: AGCGTACACTTGTACGCT at -303 (score 6.4). Genes: fadL (Sputw3181_1538): Long-chain fatty acid transport protein.
- plsC-rraB. Site: GGCTTACAGATGTAAACA at -38 (score 4.6). Genes: plsC (Sputw3181_0633): 1-acyl-sn-glycerol-3-phosphate acyltransferase (EC 2.3.1.51); rraB (Sputw3181_0634): Ribonuclease E inhibitor RraB.
- fabR. Site: AGCGTACATCTGTAAGCT at -119 (score 6.2). Genes: fabR (Sputw3181_3678): Unsaturated fatty acid biosythesis repressor FabR, TetR family.
- fabA. Site: AGCTTACACGTGTTCGCT at -54 (score 6.3). Genes: fabA (Sputw3181_2388): 3-hydroxydecanoyl-[acyl-carrier-protein] dehydratase (EC 4.2.1.60).
